Category: plasma membrane
Organism: Homo sapiens
Source: Cellinker, locational category of intercellular communication

Members (1192):
- ABCA1, ACAN, ACE2, ACKR1, ACKR2, ACKR3, ACKR4, ACP4, ACVR1, ACVR1B, ACVR1C, ACVR2A, ACVR2B, ACVRL1, ADAM10, ADAM12, ADAM15, ADAM17, ADAM2, ADAM20, ADAM21, ADAM23, ADAM28, ADAM9, ADCYAP1R1, ADGRA2, ADGRA3, ADGRE5, ADGRF5, ADGRG1, ADGRL1, ADGRL2, ADIPOR1, ADIPOR2, ADORA1, ADORA2A, ADORA2B, ADORA3, ADRA1A, ADRA1B, ADRB1, ADRB2, AFDN, AGER, AGR2, AGTR1, AGTR2, ALCAM, ALK, AMFR
- AMIGO2, ANOS1, ANTXR1, ANXA1, ANXA2, APC, APCDD1, APLNR, APLP1, APLP2, APOA1, APP, AQP1, AR, ARMH4, ARRB2, ART1, ASGR2, ATP1B1, ATP2A2, ATP6AP2, ATRN, ATXN10, AVPR1A, AVPR1B, AVPR2, AXL, B9D1, BCAM, BDKRB1, BDKRB2, BICD1, BMPR1A, BMPR1B, BMPR2, BOC, BSG, BST2, BTK, BTLA, BTN2A1, BTN2A2, BTN3A1, BTN3A2, BTN3A3, BTNL8, BTNL9, C1QB, C1QTNF1, C1QTNF5
- C3AR1, C5AR1, CA12, CA2, CADM1, CADM2, CADM3, CADM4, CALCR, CALCRL, CALM1, CALM2, CALM3, CAP1, CARD11, CASP8, CASR, CATSPER1, CAV1, CBL, CC2D2A, CCKAR, CCKBR, CCR1, CCR10, CCR2, CCR3, CCR4, CCR5, CCR6, CCR7, CCR8, CCR9, CCRL2, CD14, CD151, CD160, CD177, CD19, CD1A, CD1B, CD1C, CD1D, CD2, CD200, CD200R1, CD200R1L, CD209, CD22, CD226
- CD24, CD244, CD27, CD274, CD276, CD28, CD300A, CD300C, CD300E, CD300LB, CD300LF, CD300LG, CD320, CD33, CD34, CD36, CD37, CD38, CD3D, CD4, CD40, CD44, CD46, CD47, CD48, CD5, CD52, CD53, CD55, CD58, CD6, CD63, CD69, CD7, CD70, CD72, CD74, CD79A, CD79B, CD80, CD81, CD82, CD86, CD8A, CD9, CD93, CD96, CD99, CDC37, CDCP1
- CDH1, CDH10, CDH11, CDH13, CDH2, CDH5, CDH6, CDH7, CDH9, CDHR2, CDON, CEACAM1, CEACAM19, CEACAM20, CEACAM21, CEACAM3, CEACAM4, CEACAM5, CEACAM6, CEACAM7, CEACAM8, CELSR1, CEP290, CERS6, CFTR, CHAD, CHL1, CHRNA10, CHRNA3, CHRNA4, CHRNA7, CHRNA9, CHRNB2, CHRNB4, CISH, CLDN1, CLDN11, CLDN12, CLDN14, CLDN16, CLDN19, CLDN2, CLDN3, CLDN4, CLDN5, CLDN6, CLDN7, CLDN8, CLDN9, CLEC12B
- CLEC14A, CLEC2A, CLEC2B, CLEC2D, CLEC2L, CLEC4A, CLMP, CLU, CMKLR1, CMKLR2, CNGA2, CNGA4, CNGB1, CNTFR, CNTN1, CNTN2, CNTN3, CNTN5, CNTNAP1, COL13A1, CORIN, CPAMD8, CPNE3, CR1, CR2, CRHR1, CRHR2, CRKL, CRTAM, CSF1R, CSF2RA, CSF2RB, CSF3R, CSPG4, CTLA4, CTNNB1, CTTN, CUBN, CX3CR1, CXADR, CXCR1, CXCR2, CXCR3, CXCR4, CXCR5, CXCR6, DAG1, DCBLD2, DCC, DCHS1
- DCLK3, DCN, DDR1, DDR2, DLK1, DLK2, DLL1, DLL3, DLL4, DNAJA3, DPP4, DRD2, DRD3, DSC1, DSC2, DSC3, DSCAM, DSCAML1, DSG1, DSG2, DSG4, DYM, DYSF, EDA, EDA2R, EDAR, EDNRA, EDNRB, EFNA1, EFNA2, EFNA3, EFNA4, EFNA5, EFNB1, EFNB2, EFNB3, EGFR, ELFN1, EMC1, ENG, ENPEP, ENTPD1, EPCAM, EPGN, EPHA1, EPHA10, EPHA2, EPHA3, EPHA4, EPHA5
- EPHA6, EPHA7, EPHA8, EPHB1, EPHB2, EPHB3, EPHB4, EPHB6, EPN1, EPOR, ERBB2, ERBB3, ERBB4, ESAM, ESR1, EVC2, EZR, F11R, F2R, F2RL1, F2RL2, F2RL3, F3, FA2H, FADD, FAM187A, FAM187B, FAM200A, FAP, FAS, FASLG, FAT4, FCAMR, FCAR, FCER1A, FCGR1A, FCGR2A, FCGR2B, FCGR3B, FCGRT, FCRL1, FCRL4, FCRL6, FGFR1, FGFR2, FGFR3, FGFR4, FGFRL1, FLNA, FLRT1
- FLRT2, FLRT3, FLT1, FLT3, FLT4, FPR1, FPR2, FPR3, FSHR, FXYD6, FYN, FZD1, FZD10, FZD2, FZD3, FZD4, FZD5, FZD6, FZD7, FZD8, GABBR1, GABRB2, GALR1, GALR2, GALR3, GAS1, GCGR, GDNF, GFAP, GFRA1, GFRA2, GFRA3, GFRA4, GGT1, GGT2P, GHR, GHRHR, GHSR, GIPR, GJA4, GLG1, GLP1R, GLP2R, GNA11, GNA13, GNA15, GNAI1, GNAI2, GNAI3, GNAS
- GNB1, GNB3, GNRHR, GP1BA, GP1BB, GP5, GP6, GP9, GPC1, GPC4, GPC5, GPC6, GPHA2, GPI, GPIHBP1, GPR135, GPR151, GPR182, GPR19, GPR26, GPR37, GPR37L1, GPR39, GPR75, GPR83, GRB7, GREM1, GREM2, GRIN2C, GRIN2D, GRK2, GRK5, GRM1, GRM2, GRM4, GRM5, GRM7, GRM8, GRPR, GUCY2C, GUCY2D, HAS2, HAVCR1, HAVCR2, HBEGF, HCRTR1, HCRTR2, HCST, HHIP, HHLA2
- HIDE1, HJV, HLA-A, HLA-B, HLA-C, HLA-DRA, HLA-DRB1, HLA-E, HLA-F, HLA-G, HMMR, HNRNPK, HRH1, HRH2, HRH3, HRH4, HSP90AA1, HSP90AB1, HTR1A, HTR1B, HTR1D, HTR2A, HTR2C, HTR4, HTR6, HYCC2, ICAM1, ICAM2, ICAM3, ICAM4, ICAM5, ICOS, ICOSLG, IFITM1, IFNAR1, IFNAR2, IFNGR1, IFNGR2, IFNLR1, IGDCC3, IGDCC4, IGF1R, IGF2R, IGFLR1, IGKV1-16, IGSF11, IGSF21, IGSF3, IGSF5, IGSF8
- IGSF9B, IL10RA, IL10RB, IL12RB1, IL17RA, IL17RB, IL17RC, IL18R1, IL1R1, IL1R2, IL1RAP, IL1RAPL1, IL1RAPL2, IL1RL1, IL1RL2, IL20RA, IL21R, IL22RA2, IL23R, IL27RA, IL2RA, IL2RB, IL2RG, IL3RA, IL4R, IL6R, IL6ST, IL7R, IL9R, ILDR1, ILDR2, INSR, IRS4, ISLR2, ITGA1, ITGA2, ITGA2B, ITGA3, ITGA4, ITGA5, ITGA6, ITGA7, ITGA8, ITGA9, ITGAD, ITGAL, ITGAM, ITGAV, ITGAX, ITGB1
- ITGB2, ITGB3, ITGB3BP, ITGB4, ITGB5, ITGB6, ITGB7, ITGB8, ITLN1, ITM2B, IYD, IZUMO1, JAG1, JAG2, JAK1, JAK2, JAM2, JAM3, JAML, KCNA1, KCNA2, KCNA3, KCNAB1, KCND1, KCND2, KCNJ10, KCNJ15, KCNJ4, KDR, KEL, KIAA0319L, KIR2DL1, KIR2DL2, KIR2DL3, KIR2DL4, KIR2DL5A, KIR2DS1, KIR2DS2, KIR2DS3, KIR2DS4, KIR2DS5, KIR3DL1, KIR3DL2, KIR3DL3, KIR3DS1, KIRREL1, KIRREL3, KISS1R, KIT, KL
- KLRB1, KLRC1, KLRD1, KLRF1, KLRF2, KLRG1, KLRK1, KREMEN1, KREMEN2, L1CAM, LAIR1, LAMP1, LAYN, LCK, LCTL, LDLR, LEPR, LGALS3BP, LGR4, LGR5, LGR6, LHCGR, LIFR, LILRA1, LILRA2, LILRA3, LILRA4, LILRA5, LILRA6, LILRB1, LILRB2, LILRB3, LILRB4, LILRB5, LIN7B, LINGO1, LIPH, LMBR1L, LNX1, LPAR1, LPAR2, LPAR3, LPAR4, LPL, LPP, LRFN1, LRFN2, LRFN3, LRFN4, LRFN5
- LRIG1, LRIT1, LRIT2, LRP1, LRP12, LRP2, LRP3, LRP4, LRP5, LRP6, LRP8, LRPAP1, LRRC4, LRRC4B, LRRC4C, LRRC52, LRRN1, LRRN2, LRRN3, LRRTM2, LRRTM3, LRRTM4, LRTM2, LSAMP, LSR, LTB, LTBR, LVRN, LY6G6F, LY9, LYN, LYPD6, MADCAM1, MAG, MAGI1, MARCO, MAS1, MBP, MC1R, MC2R, MC3R, MC4R, MC5R, MCAM, MCHR1, MCHR2, MDGA1, MERTK, MET, MFAP3L
- MFRP, MGLL, MGRN1, MICA, MICB, MILR1, MKS1, MLNR, MMP14, MMP15, MMP16, MOG, MPDZ, MPIG6B, MPL, MPZ, MPZL1, MPZL2, MPZL3, MRAP, MRC1, MRGPRX1, MRGPRX2, MS4A1, MSN, MST1R, MTNR1A, MTNR1B, MUC1, MUC15, MUC20, MUSK, MXRA8, MYO1D, NAALAD2, NAALADL1, NCAM1, NCAM2, NCL, NCOR1, NCR1, NCR2, NCR3, NCR3LG1, NCSTN, NECTIN1, NECTIN2, NECTIN3, NECTIN4, NEGR1
- NEO1, NETO2, NFASC, NGFR, NLGN1, NLGN2, NLGN3, NLGN4X, NMBR, NMUR1, NMUR2, NOTCH1, NOTCH2, NOTCH3, NOTCH4, NPFFR1, NPFFR2, NPR1, NPR2, NPR3, NPSR1, NPTN, NPY1R, NPY2R, NPY4R, NPY5R, NRCAM, NRP1, NRP2, NRSN1, NRXN1, NRXN2, NRXN3, NT5E, NTM, NTNG1, NTNG2, NTRK1, NTRK2, NTRK3, NTSR1, NTSR2, OCLN, OGFR, OLR1, OMG, OPCML, OPRD1, OPRK1, OPRL1
- OPRM1, OR1G1, ORAI2, OSCAR, OSMR, OXTR, P2RX7, P2RY12, P2RY14, PA2G4, PARD3, PARD6A, PATJ, PCDHAC1, PCDHB3, PCDHB7, PCDHGA7, PCDHGB4, PCDHGB6, PCSK4, PDCD1, PDCD1LG2, PDGFRA, PDGFRB, PEAR1, PECAM1, PEPD, PGF, PHEX, PIGR, PIK3CA, PIK3R1, PILRA, PILRB, PLA2R1, PLAUR, PLB1, PLGRKT, PLSCR4, PLVAP, PLXDC1, PLXNA1, PLXNA2, PLXNA3, PLXNA4, PLXNB1, PLXNB2, PLXNB3, PLXNC1, PLXND1
- PODXL, PODXL2, PON2, PPP2R2B, PRKCZ, PRLHR, PRLR, PRND, PRNP, PROCR, PROKR1, PROKR2, PRRG4, PRSS55, PRTG, PTAFR, PTCH1, PTCH2, PTGDR, PTGFRN, PTGIR, PTH1R, PTH2R, PTK2, PTK7, PTPN13, PTPRB, PTPRC, PTPRD, PTPRF, PTPRG, PTPRK, PTPRM, PTPRO, PTPRS, PTPRT, PTPRU, PTPRZ1, PVR, QRFPR, RAET1E, RAET1G, RAET1L, RAMP1, RAMP2, RAMP3, RECK, RET, RGMB, RGS19
- RHAG, RHBDL2, RNF43, ROBO1, ROBO2, ROBO3, ROBO4, ROR1, ROR2, RPH3A, RPSA, RTN4, RTN4R, RTN4RL1, RXFP1, RXFP2, RXFP3, RXFP4, RYK, S1PR1, S1PR3, SARAF, SCARB1, SCARF1, SCN1B, SCN2B, SCN5A, SCN8A, SCTR, SDC1, SDC2, SDC3, SDC4, SDK2, SELE, SELL, SELP, SELPLG, SEMA4A, SEMA4B, SEMA4C, SEMA4D, SEMA4F, SEMA4G, SEMA5A, SEMA5B, SEMA6A, SEMA6B, SEMA6C, SEMA6D
- SEMA7A, SFRP1, SFTPA1, SFTPA2, SGCG, SH2B3, SHANK2, SHH, SHISA4, SIGIRR, SIGLEC1, SIGLEC10, SIGLEC12, SIGLEC14, SIGLEC15, SIGLEC5, SIGLEC6, SIGLEC7, SIGLEC8, SIGLEC9, SIRPA, SIRPB1, SIRPG, SLAMF1, SLAMF6, SLAMF7, SLAMF9, SLC16A2, SLC2A2, SLC37A1, SLC3A2, SLC52A2, SLITRK2, SLITRK3, SLITRK4, SLITRK6, SMAP1, SMO, SORCS3, SORL1, SORT1, SPACA6, SPN, SRC, SRGN, SSTR1, SSTR2, SSTR3, SSTR4, SSTR5
- ST14, ST6GAL1, STAB1, STRA6, STUB1, STX1A, STX3, STX4, SV2B, SYK, SYT1, SYTL3, TACR1, TACR2, TACR3, TARM1, TBXA2R, TCTN1, TCTN2, TCTN3, TECTB, TEK, TEX101, TF, TFR2, TFRC, TGFBR1, TGFBR2, TGFBR3, TGOLN2, THBD, THSD7A, THY1, TIE1, TIGIT, TIMD4, TJP1, TJP2, TJP3, TLR2, TLR3, TLR4, TLR5, TLR6, TMEM123, TMEM132A, TMEM161A, TMEM167A, TMEM216, TMEM259
- TMEM53, TMEM59L, TMEM67, TMEM81, TMEM95, TMIGD2, TMIGD3, TMPRSS6, TNFRSF10A, TNFRSF10B, TNFRSF10C, TNFRSF10D, TNFRSF11A, TNFRSF11B, TNFRSF12A, TNFRSF13B, TNFRSF13C, TNFRSF14, TNFRSF17, TNFRSF18, TNFRSF1A, TNFRSF1B, TNFRSF21, TNFRSF25, TNFRSF4, TNFRSF6B, TNFRSF8, TNFRSF9, TNFSF11, TNFSF12, TNFSF13, TNFSF13B, TNFSF14, TNFSF15, TNFSF18, TNFSF4, TNFSF8, TPO, TPSG1, TRAF2, TREM1, TREM2, TREML1, TREML2, TRHDE, TRHR, TRIP6, TRPV5, TSHR, TSPAN1
- TSPAN10, TSPAN13, TSPAN14, TSPAN15, TSPAN17, TSPAN3, TSPAN33, TSPAN5, TTYH1, TYRO3, TYROBP, ULBP1, ULBP2, ULBP3, UNC5A, UNC5B, UNC5C, UNC5D, UTS2R, VAPA, VASP, VCAM1, VIPR1, VIPR2, VLDLR, VSIG10, VSIG10L, VSIG4, VSIG8, VSIR, VSTM2B, VSTM2L, VSTM4, VTCN1, WBP1, WLS, XCR1, YIF1A, YIF1B, YWHAQ, ZNRF3, ZYX